CACNG2 (Homo sapiens): relations recorded in HumanCyc
The pairs below are inferred automatically from reactions and complexes. Any citations are for those, not for the pair itself.

CACNG2 catalyses a step that follows the step catalysed by SLC24A1 [PMID 1309948, 2457808, 2844759, 5961668, 6218823, 8107964 and 56 more]; SLC8A3 [PMID 1309948, 1374913, 2457808, 2844759, 5961668, 6218823 and 54 more].
CACNG2 catalyses a step that precedes the step catalysed by SLC24A1 [PMID 1309948, 2457808, 2844759, 5961668, 6218823, 8107964 and 56 more]; SLC8A3 [PMID 1309948, 1374913, 2457808, 2844759, 5961668, 6218823 and 54 more].
CACNG2 controls transport of the chemical calcium(2+) [PMID 1309948, 2457808, 2844759, 5961668, 6218823, 8107964 and 49 more].